# 3-[(E)-2-isocyanoethenyl]-1H-indole synthase
KEGG ortholog K22877
Symbol: isnB
EC: 1.14.20.12

Functional classification:
  KEGG Orthology (KO) > Not Included in Pathway or Brite > Unclassified: metabolism > Enzymes with EC numbers
  Enzymes > 1. Oxidoreductases > 1.14  Acting on paired donors, with incorporation or reduction of molecular oxygen > 1.14.20  With 2-oxoglutarate as one donor, and the other dehydrogenated > 1.14.20.12  3-[(E)-2-isocyanoethenyl]-1H-indole synthase

Cross-references:
  COG: COG2175

References:
  Brady SF and Clardy J. Cloning and heterologous expression of isocyanide biosynthetic genes from environmental DNA. Angew Chem Int Ed Engl 44:7063-5 (2005) doi:10.1002/anie.200501941
  Chang WC et al. In Vitro Stepwise Reconstitution of Amino Acid Derived Vinyl Isocyanide Biosynthesis: Detection of an Elusive Intermediate. Org Lett 19:1208-1211 (2017) doi:10.1021/acs.orglett.7b00258
